Relations of Homo sapiens P2RX5-TAX1BP3 in Comparative Toxicogenomics Database, through Pathway Commons

P2RX5-TAX1BP3 is affected by sodium arsenite [PMID 34032870].